Increase, Differentiation of fibroblasts leads to Increase, Collagen accumulation
Key event relationship 1654, AOP-Wiki
Upstream event: Increase, Differentiation of fibroblasts
Downstream event: Increase, Collagen accumulation

Part of:
- Latent Transforming Growth Factor beta1 activation leads to pulmonary fibrosis (AOP 241)